MNXR189266: xanthan lyase

Reaction: Xanthan (MNXM1104692) = a 4-deoxy-alpha-L-threo-hex-4-enopyranuronoside (MNXM16878) + 4,6-pyruvoyl-beta-D-mannose (MNXM21427)
Not balanced or not checked.
EC numbers: 4.2.2.12 (xanthan lyase)

The same reaction in each source database:
- ModelSEED rxn45463: Xanthan = beta-D-Man-4,6-pyruvate + CPD-12985
